Escherichia coli K-12 MG1655: enzymatic reactions outside pathways, EC 3.2

Source: EcoCyc

Reactions:
- isoprimeverose + H2O => D-glucopyranose + α-D-xylopyranose (EC 3.2.1.177; RXN-12402)
   enzyme: isoprimeverose α-xylosidase, encoded by yicI (b3656); Km isoprimeverose 550 µM; kcat isoprimeverose 51.3 /s; evidence: experimental, PMID 15294295
- a 1,4-α-D-glucan + n H2O => a 1,4-α-D-glucan + maltohexaose (EC 3.2.1.1; RXN0-5181; location: periplasmic space (sensu Gram-negative Bacteria))
   enzyme: α-amylase, encoded by malS (b3571); cofactors: Ca2+; evidence: experimental, PMID 3005273, 9268356, 3275641. Note: The Km for PG6 (a maltohexaose) is 3 µM [PMID 3275641], and the Km for p-nitrophenylhexaoside is 49 µM [PMID 9268356].
- GDP-α-D-glucose + H2O => GDP + D-glucopyranose + H+ (EC 3.2.1.42; GDP-GLUCOSIDASE-RXN)
   enzyme: GDP-glucose glucosyl hydrolase, encoded by gmm (b2051); cofactors: Mg2+; Km GDP-α-D-glucose 1900 µM; evidence: experimental, PMID 7592609, 10913267. Note: Mg2+ or Mn2+ can be utilized as the cofactor with approximately equal efficiency [PMID 11926828].
- maltoheptaose + H2O => maltohexaose + D-glucopyranose (EC 3.2.1.20; RXN-14283)
   enzyme: maltoheptaose glucosidase, encoded by malZ (b0403); Km maltoheptaose 3400 µM; evidence: experimental, PMID 1918057
- a pyrimidine ribonucleotide + H2O => D-ribose 5-phosphate + a pyrimidine base (EC 3.2.2.10; 3.2.2.10-RXN)
   enzyme: pyrimidine-5'-nucleotide nucleosidase, encoded by ppnN (b2795); evidence: experimental, PMID 27941785
- DNA containing a base with lesion + H2O => a DNA containing abasic site + a modified nucleobase (EC 3.2.2.28; RXN0-1922)
   enzyme: DNA containing a base with lesion hydrolase, encoded by mug (b3068); evidence: experimental, PMID 8878487
- a 1,4-α-D-glucan + H2O => a 1,4-α-D-glucan + D-glucopyranose (EC 3.2.1.20; MALTODEXGLUCOSID-RXN)
   enzyme: maltodextrin glucosidase, encoded by malZ (b0403); Km maltotetraose 5600 µM; evidence: experimental, PMID 3512530, 1918057, 8631875, 20493171. Note: Hydrolyzable substrates range from maltoheptaose to maltotriose. The Kms for the various substrates are as follows: maltotriose, 25 mM; maltotetraose, 5.6 mM; maltopentaose, 2.9 mM; maltohexaose, 1.9 mM; maltoheptaose, 3.4 mM. The Vmax is highest with maltotriose (65.6 mmol min^-1 mg^-1) [PMID 1918057].
- a peptidoglycan + H2O => a peptidoglycan with N-acetylmuramoyl-pentapeptide at the reducing end + a peptidoglycan with N-acetyl-β-D-glucosamine at the non-reducing end (EC 3.2.1.17; 3.2.1.17-RXN)
   enzyme: lysozyme, encoded by rrrD (b0555); evidence: experimental, PMID 17914239
- a 1,4-α-D-glucan + n H2O => n 1,4-α-D-glucan (EC 3.2.1.1; ALPHA-AMYL-RXN)
   enzyme: α-amylase, encoded by amyA (b1927); evidence: experimental, PMID 1400215. Note: Various reaction products, such as maltopentaose, maltotetraose, maltotriose, and maltose have been observed [PMID 1400215].
- an N3-methyladenine in DNA + H2O => a DNA containing abasic site + 3-methyladenine (EC 3.2.2.20; RXN0-5189)
   enzyme: 3 methyl-adenine DNA glycosylase, encoded by tag (b3549); evidence: experimental, PMID 3536857
- NAD+ + H2O => ADP-D-ribose + nicotinamide + H+ (EC 3.2.2.5; RXN-13859)
   enzyme: NAD+ glycohydrolase, gene not recorded (protein NADNUCLEOSID-MONOMER); evidence: experimental. Note: Intracellular NAD+ nucleosidase activity has been searched for in E. coli but has not been found [PMID 4342726]. However there is evidence that NAD+ nucleosidase does exist in E. coli since extracts can catalyze an exchange reaction between nicotinamide and NAD. This activity does not affect the intracellular pool of NAD, leading to the belief that this activity is located in the cell envelope pointing outward [PMID 7021549]. The genetics and subunit structure is unknown.
- a mechlorethamine derived interstrand DNA crosslink + H2O => a DNA containing AP sites on opposing strands + a mechlorethamine derived bis-guanyl compound (EC 3.2.2; RXN0-7366)
   enzyme: NM5-interstrand DNA crosslink repair glycosylase, encoded by ycaQ (b0916); evidence: experimental, PMID 32409837. Note: The reaction is suggested to proceed by sequential cleavage involving an intermediate product containing an AP site on one strand across from a monoadduct on the other [PMID 32409837].
- inosine + H2O => D-ribofuranose + hypoxanthine (EC 3.2.2.2; INOSINE-NUCLEOSIDASE-RXN)
   enzyme: inosine nucleosidase, encoded by rihC (b0030); evidence: experimental, PMID 11027694
- arbutin-6-phosphate + H2O => β-D-glucose 6-phosphate + benzene-1,4-diol (EC 3.2.1; RXN0-5295)
   enzyme: arbutin 6-phosphate glucohydrolase, encoded by bglB (b3721)
   enzyme: arbutin-6-phosphate glucohydrolase, encoded by ascB (b2716); evidence: experimental, PMID 1630307
   enzyme: arbutin 6-phosphate glucohydrolase, encoded by bglA (b2901); Km p-nitrophenyl-β-glucoside-6-phosphate 220 µM; evidence: experimental, PMID 4576407, 11420377. Note: Activity of the purified protein was measured using the artificial substrate p-nitrophenyl-β-glucoside-6-phosphate (PNPGluP); the Km is 0.22 mM [PMID 11420377].
- GMP + H2O => guanine + D-ribose 5-phosphate (EC 3.2.2; RXN0-7352)
   enzyme: GMP nucleosidase, encoded by ppnN (b2795); activated by ppGpp (allosteric), pppGpp (allosteric); evidence: experimental, PMID 27941785, 31023582. Note: In the absence of (p)ppGpp, the enzyme shows cooperativity with a Hill coefficient of 2.8. In the presence of pppGpp, catalytic activity at low GMP concentrations is increased while maintaining cooperativity; conversely, in the presence of ppGpp, the enzyme shows Michaelis-Menten kinetics [PMID 31023582].
- an N7-methylguanine in DNA + H2O => a DNA containing abasic site + N7-methyl-guanine + H+ (EC 3.2.2; RXN-21728)
   enzyme: DNA-N7-methyguanine glycosylase, encoded by ycaQ (b0916); evidence: experimental, PMID 32409837
- DNA with adenine:7,8-dihydro-8-oxoguanine mismatch + H2O => a DNA containing abasic site + adenine (EC 3.2.2.31; RXN0-2661)
   enzyme: adenine glycosylase, encoded by mutY (b2961); cofactors: [4Fe-4S] iron-sulfur cluster; evidence: experimental, PMID 2682664, 1495996
- an alkylated DNA + H2O => a DNA containing abasic site + an alkylated nucleobase (EC 3.2.2.21; 3.2.2.21-RXN)
   enzyme: DNA-3-methyladenine glycosylase, encoded by alkA (b2068); evidence: experimental
- cellulose + H2O => 2 cellodextrin (EC 3.2.1.4; RXN-2043; location: extracellular space)
   enzyme: endo-1,4-D-glucanase, encoded by bcsZ (b3531); evidence: experimental, PMID 10102357, 21454578. Note: Enzyme activity was assayed using carboxymethyl cellulose (CMC) as a substrate [PMID 10102357].
- a (1→4)-β-D-xylan + n H2O => α-D-xylopyranose (EC 3.2.1.177; RXN0-5001)
   enzyme: xylan α-xylosidase, encoded by yicI (b3656); inhibited by 1-deoxyxylonojirimycin; Km α-xylosyl fluoride 170 µM; kcat α-xylosyl fluoride 195 /s; evidence: experimental, PMID 15294295, 15501829. Note: The best substrate tested was α-xylosyl fluoride [PMID 15294295].
- D-cellobiose 6'-phosphate + H2O => D-glucopyranose 6-phosphate + D-glucopyranose (EC 3.2.1.86; 6-PHOSPHO-BETA-GLUCOSIDASE-RXN)
   enzyme: 6-phospho-β-D-glucosyl-(1,4)-D-glucose glucohydrolase, encoded by ascB (b2716); evidence: computational, experimental, PMID 1630307
   enzyme: 6-phospho-β-D-glucosyl-(1,4)-D-glucose glucohydrolase, encoded by chbF (b1734); cofactors: Mn2+, NAD+; Km D-cellobiose 6'-phosphate 1300 µM; evidence: experimental, PMID 10572139
   enzyme: 6-phospho-β-D-glucosyl-(1-4)-D-glucose glucohydrolase, encoded by bglB (b3721); evidence: computational, PMID 3034860
- maltopentaose + H2O => maltotetraose + D-glucopyranose (EC 3.2.1.20; RXN-14281)
   enzyme: maltopentaose glucosidase, encoded by malZ (b0403); Km maltopentaose 2900 µM; evidence: experimental, PMID 1918057
- a β-D glucoside + H2O => a non glucosylated glucose acceptor + D-glucopyranose (EC 3.2.1.21; 3.2.1.21-RXN; location: periplasmic space (sensu Gram-negative Bacteria))
   enzyme: β-D-glucoside glucohydrolase, encoded by bglX (b2132); evidence: experimental, PMID 8757730
- a DNA with uracil + H2O => a DNA containing abasic site + uracil (EC 3.2.2.27; RXN0-2584)
   enzyme: uracil-DNA glycosylase, encoded by ung (b2580); inhibited by glycerol (competitive), uracil; evidence: experimental, PMID 324994
- lactulose + H2O => β-D-galactose + D-fructofuranose (EC 3.2.1; RXN-17726)
   enzyme: lactulose galactohydrolase, encoded by lacZ (b0344); cofactors: Mg2+; evidence: experimental, PMID 97169
- methyl β-D-glucoside 6-phosphate + H2O => β-D-glucose 6-phosphate + methanol (EC 3.2.1.86; RXN0-6994)
   enzyme: methyl β-D-glucoside 6-phosphate glucohydrolase, encoded by bglA (b2901); evidence: experimental, PMID 4576407, 4897109
- a partially deacetylated poly-β-1,6-N-acetyl-D-glucosamine I + H2O => a partially deacetylated poly-β-1,6-N-acetyl-D-glucosamine (fragment 2) + a partially deacetylated poly-β-1,6-N-acetyl-D-glucosamine (fragment 1) (EC 3.2.1; RXN-19793; location: periplasmic space (sensu Gram-negative Bacteria))
   enzyme: endo-poly-β-1,6-D-glucosamine hydrolase, encoded by pgaB (b1023); evidence: experimental, PMID 29684093
- salicin 6-phosphate + H2O => β-D-glucose 6-phosphate + salicyl alcohol (EC 3.2.1; RXN0-5297)
   enzyme: salicin 6-phosphate glucohydrolase, encoded by bglB (b3721); evidence: experimental, PMID 4576407, 4870648
- nigerose + H2O => 2 D-glucopyranose (EC 3.2.1; RXN0-5395)
   enzyme: nigerose hydrolase, encoded by ygjK (b3080); Km nigerose 230000 µM; kcat nigerose 31 /s; evidence: experimental, PMID 18586271, 23826932. Note: The kcat with nigerose as the substrate is 31 s^-1 [PMID 18586271].
- xanthosine + H2O => D-ribofuranose + xanthine (EC 3.2.2.1; RXN0-363)
   enzyme: xanthosine nucleosidase, encoded by rihC (b0030); evidence: experimental, PMID 11027694
- a pyrimidine nucleoside + H2O + H+ => a pyrimidine base + D-ribofuranose (EC 3.2.2.8; RIBOSYLPYRIMIDINE-NUCLEOSIDASE-RXN)
   enzyme: ribosylpyrimidine nucleosidase, encoded by rihB (b2162); evidence: experimental, PMID 11027694
- a DNA containing ring-opened 7-methylguanine + H2O => 2,6-diamino-4-hydroxy-5-(N-methyl)formamidopyrimidine + a 5'-phospho terminated DNA + a [DNA]-nucleotide-3'-phosphate + 4-oxo-2-pentenal + 2 H+ (EC 3.2.2.23; 3.2.2.23-RXN)
   enzyme: DNA-formamidopyrimidine glycosylase, encoded by mutM (b3635); evidence: experimental, PMID 3319582
- a purine base lesion in DNA + H2O => a [DNA]-nucleotide-3'-phosphate + a 5'-phospho terminated DNA + 4-oxo-2-pentenal + a modified nucleobase (EC 3.2.2.23; RXN-21266)
   enzyme: DNA-formamidopyrimidine glycosylase, encoded by mutM (b3635); evidence: author statement, PMID 27865982
- maltohexaose + H2O => maltopentaose + D-glucopyranose (EC 3.2.1.20; RXN-14282)
   enzyme: maltohexaose glucosidase, encoded by malZ (b0403); Km maltohexaose 1900 µM; evidence: experimental, PMID 1918057
- 5'-deoxyadenosine + H2O => 5-deoxy-D-ribose + adenine (EC 3.2.2.9; RXN0-6550)
   enzyme: 5'-deoxyadenosine nucleosidase, encoded by mtn (b0159); Km 5'-deoxyadenosine 4.6 µM; evidence: experimental, PMID 15911379, 20961145, 19328201
- chitin + H2O => 2 chitodextrin (EC 3.2.1.14; 3.2.1.14-RXN; location: periplasmic space (sensu Gram-negative Bacteria))
   enzyme: endochitinase, encoded by chiA (b3338); evidence: experimental, PMID 10760150, 33794535. Note: With colloidal chitin as the substrate, ChiA releases diacetyl-chitobiose and triacetyl-chitotriose [PMID 33794535].
- 3-O-β-D-galactopyranosyl-D-arabinose + H2O => D-galactopyranose + D-arabinose (EC 3.2.1; RXN0-7219)
   enzyme: galactoside-arabinose galactohydrolase, encoded by lacZ (b0344); cofactors: Mg2+; evidence: experimental, PMID 97169
- a 7,8-dihydro-8-oxoguanine in DNA + H2O => 7,8-dihydro-8-oxoguanine + a 5'-phospho terminated DNA + a [DNA]-nucleotide-3'-phosphate + 4-oxo-2-pentenal + 2 H+ (EC 3.2.2.23; RXN-18435)
   enzyme: DNA-formamidopyrimidine glycosylase, encoded by mutM (b3635); evidence: experimental, PMID 2052552
- IMP + H2O => hypoxanthine + D-ribofuranose 5-phosphate (EC 3.2.2.12; INOSINATE-NUCLEOSIDASE-RXN)
   enzyme: inosinate nucleosidase, encoded by ppnN (b2795); evidence: experimental, PMID 27941785
- GDP-α-D-mannose + H2O => D-mannose + H+ + GDP (EC 3.2.1.42; GDPMANMANHYDRO-RXN)
   enzyme: GDP-mannose mannosyl hydrolase, encoded by gmm (b2051); cofactors: Mg2+; inhibited by GDP (competitive); Km GDP-α-D-mannose 300 µM; evidence: experimental, PMID 7592609, 11926828, 12196023, 16981689. Note: Mg2+ or Mn2+ can be utilized as the cofactor with approximately equal efficiency [PMID 11926828].
